RUVBL1 (RuvB-like 1 (E. coli))
Signalling relations curated in SPIKE. Organism: Homo sapiens.

Member of: NuA4 (complex); INO80 (complex); SRCAP-(SWR-C) (complex)
Upstream: MYC activates (+) RUVBL1 by transcription regulation. MYC putative target genes [Zeller 2006, PMID 17093053]
Downstream: RUVBL1 regulates (effect not stated) CTNNB1. Extracted automatically from Kegg XML filespath:hsa04310
Interacts with: NFKB2 (Y2H) [PMID 14743216, 17145710]; FDFT1 (IP) [PMID 17353931]; TAB2 (Y2H) [PMID 14743216, 17145710]; GRB2 (Y2H) [PMID 17145710]; RIPK3 (Y2H) [PMID 14743216, 17145710]; MAP3K14 (Y2H) [PMID 14743216, 17145710]; RELB (Y2H) [PMID 14743216, 17145710]; KIF20B (IP) [PMID 17353931]; NFKB1 (IP) [PMID 14743216]; YWHAZ [PMID 15161933]; BCAR3 (IP) [PMID 17353931]; MCRS1 (Y2H) [PMID 17145710]; ACTR6 (Y2H) [PMID 17145710]; EEA1 (IP) [PMID 17353931]; PSTPIP1 (IP) [PMID 17353931]; PELO (IP) [PMID 17353931]; DNASE2 (IP) [PMID 17353931]; MRGBP (Y2H) [PMID 17145710]; E2F7 (IP) [PMID 17353931]; DBP [PMID 15140983]; WDCP (IP) [PMID 17353931]; INO80E (Y2H) [PMID 17145710]; EAF1 (Y2H) [PMID 17145710]; EIF6 (IP) [PMID 17353931]; VPS72 (Y2H) [PMID 15647280, 17145710]
Interacts with: TCF3 (Y2H) [PMID 17145710]; TERT (IP) [PMID 18358808]; TRAF6 (IP) [PMID 17353931]; TRAF2 (Y2H) [PMID 14743216, 17145710]; TNFRSF1A (Y2H) [PMID 14743216, 17145710]; MAP4K4 [PMID 14743216]; CEP126 (Y2H) [PMID 16169070, 17145710]; IKBKE (Y2H) [PMID 14743216, 17145710]; FTSJ1 (IP) [PMID 17353931]; CROT [PMID 14743216]; DKC1 [PMID 18358808]; WWC2 (IP) [PMID 17353931]; RELA (Y2H) [PMID 14743216, 17145710]; DPCD (IP) [PMID 17353931]; INO80B (Y2H) [PMID 17145710]; TBK1 (Y2H) [PMID 14743216, 17145710]; DSG1 (IP) [PMID 17353931]; MAP3K7 (Y2H) [PMID 14743216, 17145710]; RUVBL2 (Y2H) [PMID 10966108, 17145710, 17353931]; MPRIP [PMID 14743216]; KAT5 (Y2H) [PMID 11188926, 17145710]; ZNHIT1 (Y2H) [PMID 17145710]; HLA-B (IP) [PMID 17353931]; YEATS4 (Y2H) [PMID 17145710]; MED19 (Y2H) [PMID 17145710]
Interacts with: ACTL6A (Y2H) [PMID 17145710]; TAB1 (Y2H) [PMID 14743216, 17145710]; GNAS (IP) [PMID 17353931]; DMAP1 (Y2H) [PMID 17145710]; PRIM1 [PMID 14743216]; ACTR8 (Y2H) [PMID 17145710]; INO80 (Y2H) [PMID 17145710]; MAP3K8 (Y2H) [PMID 17145710]; SMNDC1 (IP) [PMID 17353931]; MAP3K3 (Y2H) [PMID 14743216, 17145710]; EPC1 (Y2H) [PMID 17145710]